Type: protein
Organism: Homo sapiens

Curated causal relations that act on it:
TTC5 (Tetratricopeptide repeat protein 5) up-regulates the activity of [this protein] by binding.
  Evidence (PMID 15448695; Homo sapiens, U2-OS cell): DNA damage activates ATM kinase which then phosphorylates Strap at Ser 203 (red circles). Phosphorylated Strap is stabilized and undergoes nuclear accumulation where it assembles into a co-activator complex, which includes p300 and cofactors such as [this protein]

Regulated entity: JMY
Identifier: Q8N9B5
Protein name: Junction-mediating and -regulatory protein